Pathway figure: Nucleotide excision repair (NER) pathway
Paper: Do not underestimate nucleotide excision repair: It not only predicts melanoma risk but also survival outcome. Steffen Emmert, et al. J Invest Dermatol. 2013 Jul;133(7):1713-1717. PMC3683875, F1
Automatic matches of the figure's words to Homo sapiens gene names (unchecked): CPD, XPC, XPA, PCNA, ERCC1

Caption: Nucleotide excision repair (NER) pathway. In global genome repair (GGR) the XPC and XPE(DDB2) gene products recognize the DNA damage such as cyclobutane pyrimidine dimers (CPDs) or 6–4 photoproducts (6–4 PP) and initiate the NER cascade. In transcription coupled repair (TCR) in actively transcribed genes, the stalled RNA polymerase II in concert with CSA(ERCC8) and CSB(ERCC6) gene products initiate the NER cascade. XPB(ERCC3) and XPD(ERCC2) gene products are components of the 10 subunit multiprotein complex TFIIH (transcription factor II H), and demarcate the damage due to their helicase activity. These helicases along with the XPA and XPG(ERCC5) gene products and replication protein A (RPA) unwind the DNA surrounding the lesion. The TTD-A(GTF2H5) gene product is also part of the TFIIH complex. XPF(ERCC4) and XPG(ERCC5) gene products are endonucleases that cut the damage containing DNA strand removing the lesion along with a fragment of about 30 nucleotides. The resulting gap is filled using polymerases and ligases and the complementary DNA strand as a template. Mutations in the genes in rectangles have been associated with clinical disease. TagSNPs in XPC, XPE(DDB2), XPD(ERCC2) and XPG(ERCC5) genes (Skulls) are associated with increased risk of death from melanoma (See paper by Li et al in this issue). PCNA – proliferating cell nuclear antigen; RF-C replication factor C. (Figure modified from ()).
